Core apoptotic pathway and its regulation by miRNAs in THP-1 cells exposed to the lower dose of CdS QDs
Data on miRNome changes in human cells exposed to nano- or ionic- forms of Cadmium. Laura Paesano, et al. Data Brief. 2020 Jun;30:105636. PMC7225374, F11

The core apoptotic pathway and its regulation by miRNAs in THP-1 cells exposed to the lower dose of CdS QDs. The figure depicts events in the intrinsic and extrinsic apoptotic pathways. In the whole pathway, point and block arrows indicate activation or inhibition, respectively. In the experimental conditions, the arrows next to the miRNAs indicate an increase or decrease of the miRNA. A red arrow indicates an increase in a specific miRNA and its target repressed is indicated with a red cross. A green arrow indicates a decrease with lack of repression of its specific target. As a result, the specific step is locked (red light) or could be unlocked (yellow light). The expression of most of the gene participants in the pathway are blocked by an increase in regulatory miRNAs.Note: DIANA-Tarbase database and DIANA-mirPath were used to obtain the data to create this chart.

Text mining of the figure suggests these Homo sapiens genes: FAS, FAF1, SIRT1, CDC42, FADD, PTEN, AKT1, BAD, HRK, BIK, BMF, BID, MIR9-2, BAX
